Rex regulon
Deinococcus deserti VCD115, RegPrecise 3

Biological process: Energy metabolism
Effector: NADH
Regulator family: Rex
Regulator locus tag: Deide_14030
Regulog: Rex - Deinococcus-Thermus
Regulator type: Transcription factor
Regulation mode: repressor
Size: 17 genes in 3 operons
Method: comparative genomics reconstruction; positions are relative to the first gene's start codon

Regulated operons:
- nadC-nadA. Site: GCGTGATTTCTCTCACAA at -37 (score 5.4). Genes: nadC (Deide_13560): Quinolinate phosphoribosyltransferase [decarboxylating] (EC 2.4.2.19); nadA (Deide_13570): Quinolinate synthetase (EC 4.1.99.-).
- nuoA-nuoB-nuoC-nuoD-nuoE-nuoF-nuoG-nuoH-nuoI-nuoJ-nuoK-nuoL-nuoM-nuoN. Site: TCGTGCGGTTTTTCACGT at -87 (score 5.2). Genes: nuoA (Deide_05090): NADH ubiquinone oxidoreductase chain A (EC 1.6.5.3); nuoB (Deide_05100): NADH-ubiquinone oxidoreductase chain B (EC 1.6.5.3); nuoC (Deide_05110): NADH-ubiquinone oxidoreductase chain C (EC 1.6.5.3); nuoD (Deide_05120): NADH-ubiquinone oxidoreductase chain D (EC 1.6.5.3); nuoE (Deide_05130): NADH-ubiquinone oxidoreductase chain E (EC 1.6.5.3); nuoF (Deide_05140): NADH-ubiquinone oxidoreductase chain F (EC 1.6.5.3); nuoG (Deide_05150): NADH-ubiquinone oxidoreductase chain G (EC 1.6.5.3); nuoH (Deide_05160): NADH-ubiquinone oxidoreductase chain H (EC 1.6.5.3); nuoI (Deide_05170): NADH-ubiquinone oxidoreductase chain I (EC 1.6.5.3); nuoJ (Deide_05180): NADH-ubiquinone oxidoreductase chain J (EC 1.6.5.3); nuoK (Deide_05190): NADH-ubiquinone oxidoreductase chain K (EC 1.6.5.3); nuoL (Deide_05200): NADH-ubiquinone oxidoreductase chain L (EC 1.6.5.3); nuoM (Deide_05210): NADH-ubiquinone oxidoreductase chain M (EC 1.6.5.3); nuoN (Deide_05220): NADH-ubiquinone oxidoreductase chain N (EC 1.6.5.3).
- ndh. Site: TCGTGAATTCGTTCACAG at -29 (score 5.8). Genes: ndh (Deide_06790): NADH dehydrogenase (EC 1.6.99.3).
